Helper_T-lymphocyte_activation
Type: phenotype
Organism: Homo sapiens
Identifier: SIGNOR-PH196

Curated causal relations that act on it:
Class II MHC:Antigen (complex: peptide antigen, epitope, Class II MHC) up-regulates Helper_T-lymphocyte_activation (phenotype) (indirect).
  Evidence (PMID 31810556; Homo sapiens): Once they are formed, peptide/MHC class II molecules complexes are very stable and allow for sustained antigen presentation increasing the chances to encounter the matching CD4+ T lymphocytes. Once CD4+ T cells have become acti- vated, they in turn trigger macrophages to eliminate pathogens that have been previously internalized, and B lymphocytes to produce pathogen- specific antibodies.